A KEGG ortholog group

Pathways
* Hippo signaling pathway (map04390)

Functional classification
* KEGG Orthology (KO) > Brite Hierarchies > Protein families: metabolism > Protein phosphatases and associated proteins
* Protein phosphatases and associated proteins > Protein serine/threonine phosphatases > Phosphoprotein phosphatases (PPPs) > Protein phosphatase-1 > PP1-interacting proteins (PIPs)

The ortholog described above: apoptosis-stimulating of p53 protein 2
KEGG ortholog K16823
Symbol: TP53BP2, ASPP2

Genes in model organisms
* Homo sapiens (human): TP53BP2
* Mus musculus (house mouse): Trp53bp2
* Rattus norvegicus (rat): Tp53bp2
* Danio rerio (zebrafish): tp53bp2a, tp53bp2b

References
* Samuels-Lev Y et al. ASPP proteins specifically stimulate the apoptotic function of p53. Mol Cell 8:781-94 (2001) doi:10.1016/S1097-2765(01)00367-7
* Sullivan A and Lu X. ASPP: a new family of oncogenes and tumour suppressor genes. Br J Cancer 96:196-200 (2007) doi:10.1038/sj.bjc.6603525
